Cellular RhoA Functions by the Integrated Application of Gene Set Enrichment Analysis
PMC8724844

Candidate Homo sapiens genes, from OCR of the figure and alias matching: SNAR-E, SNAP23, STX4, STX2, STX3, VAMP1, VAMP2, VAMP3, VAMP8, BET1, VAMP4, STX11, SNAP29, STX16, STX6, STX17, STX5, YKT6, VAMP5, STX18, USE1, VAMP7, STX7, STX8
